SBML model, repository sybila/biodivine-boolean-models: source_original (part 1 of 2)

Organism: Homo sapiens


Species
- KNG1:KLKB1_complex: symbol csa11; levels 0-1; hgnc 6371; hgnc 6383
- F5a:F10a_complex: symbol csa13; levels 0-1; hgnc F10; hgnc F5
- F8:F9_complex: symbol csa12; levels 0-1; hgnc 3546; hgnc 35531
- PLAT:SERPINE1_complex: symbol csa16; levels 0-1; hgnc 9051; hgnc 8593
- Fibrinogen_complex: symbol csa17; levels 0-1; GO:0005577; hgnc 3661; hgnc 3662; hgnc 3694
- TAT complex_complex: symbol csa14; levels 0-1; hgnc 775
- Thrombin:Thrombomodulin_complex: symbol csa25; levels 0-1; hgnc 11784
- C3b:Bb:C3b_complex: symbol csa27; levels 0-1; hgnc 1037
- C5b-9_complex_endothelium, vascular: symbol csa32; levels 0-1; GO:0005579; hgnc 1339; hgnc 1346; hgnc 1352; hgnc 1353; hgnc 1354; hgnc 1358; hgnc HGNC:1346
- C3b:Bb_complex: symbol csa26; levels 0-1; fixed; hgnc 1037
- C2a:C4b_complex: symbol csa35; levels 0-1; hgnc 1324
- ACE2:Spike_complex: symbol csa37; levels 0-1; hgnc 13557; UniProt P0DTC2 S
- SERPINF2:Plasmin_complex: symbol csa38; levels 0-1; hgnc 9075
- Fibrinogen:GP6_complex: symbol csa42; levels 0-1; GO:0005577; hgnc HGNC:14388
- GP6:alpha2beta1:VWF_complex: symbol csa40; levels 0-1; hgnc 14338; hgnc 6137; hgnc 6153; hgnc 12726
- GP6:alpha2:beta1_complex: symbol csa39; levels 0-1; hgnc 14338; hgnc 6137; hgnc 6153
- ITGA2:ITGAB1_complex: symbol csa41; levels 0-1; fixed; hgnc 6137; hgnc 6153
- C5b-9_complex_endothelium, vascular: symbol csa43; levels 0-1; GO:0005579; hgnc 1339; hgnc 1346; hgnc 1352; hgnc 1353; hgnc 1354; hgnc 1358
- F12a: symbol sa165; levels 0-1; hgnc F12
- KLKB1: symbol sa167; levels 0-1; fixed; hgnc 6371
- KNG1: symbol sa169; levels 0-1; fixed; hgnc 6383
- F12: symbol sa170; levels 0-1; fixed; hgnc 3530
- Small peptide: symbol sa171; levels 0-1
- F11: symbol sa172; levels 0-1; hgnc 3529
- F11a: symbol sa173; levels 0-1; hgnc F11
- F9: symbol sa174; levels 0-1; fixed; hgnc 35531
- F9a: symbol sa175; levels 0-1; hgnc F9
- F10: symbol sa177; levels 0-1; fixed; hgnc 3528
- F8: symbol sa179; levels 0-1; hgnc 3546
- F8a: symbol sa180; levels 0-1; hgnc F8
- Thrombin_blood_active: symbol sa181; levels 0-1; hgnc 3535
- Prothrombin: symbol sa182; levels 0-1; fixed; hgnc 3535
- angiotensin II_simple_molecule: symbol sa194; levels 0-1; CHEBI:2718
- angiotensin I_simple_molecule: symbol sa195; levels 0-1; CHEBI:2718
- AGT: symbol sa196; levels 0-1; fixed; hgnc 333
- REN: symbol sa197; levels 0-1; hgnc REN
- ACE: symbol sa198; levels 0-1; hgnc 2707
- F5: symbol sa200; levels 0-1; fixed; hgnc 3541
- Antithrombin: symbol sa202; levels 0-1; hgnc 775
- Thrombin_blood: symbol sa203; levels 0-1; hgnc F2
- PROC: symbol sa205; levels 0-1; hgnc 9451
- SARS-CoV-2 infection_phenotype: symbol sa207; levels 0-1; fixed
- D-dimer: symbol sa210; levels 0-1
- Plasminogen: symbol sa211; levels 0-1; hgnc 9071
- Plasmin: symbol sa212; levels 0-1; hgnc PLG
- PLAT_blood_active: symbol sa213; levels 0-1; hgnc 9051
- SERPINE1: symbol sa224; levels 0-1; hgnc 8593
- PLAT_blood: symbol sa225; levels 0-1; fixed; hgnc 9051
- TAFI: symbol sa227; levels 0-1; hgnc 1546
- PLAU: symbol sa236; levels 0-1; hgnc 9052
- TNF: symbol sa238; levels 0-1; hgnc 11892
- IL6: symbol sa242; levels 0-1; hgnc 6018
- IL1B: symbol sa244; levels 0-1; hgnc 5992
- Kininogen: symbol sa250; levels 0-1; hgnc KNG1
- Kallikrein: symbol sa251; levels 0-1; hgnc KLKB1
- C3: symbol sa252; levels 0-1; fixed; hgnc 1318
- C5a: symbol sa253; levels 0-1; hgnc C5
- Thrombosis_phenotype_blood: symbol sa271; levels 0-1
- Thrombomodulin: symbol sa301; levels 0-1; hgnc 11784
- IL8: symbol sa304; levels 0-1; hgnc 6025
- IL2RA: symbol sa306; levels 0-1; hgnc 6008
- C3a: symbol sa308; levels 0-1; hgnc C3
- C3b: symbol sa310; levels 0-1; hgnc C3
- C5: symbol sa314; levels 0-1; fixed; hgnc 1331
- Heparin_simple_molecule: symbol sa355; levels 0-1; fixed; CHEBI:28304
- MASP1: symbol sa358; levels 0-1; hgnc 6901
- C4: symbol sa363; levels 0-1; fixed
- C4a: symbol sa364; levels 0-1; hgnc 1323
- C4b: symbol sa365; levels 0-1; hgnc 1324
- C2: symbol sa366; levels 0-1; fixed; hgnc 1248
- C2a: symbol sa367; levels 0-1; hgnc C2
- C2b: symbol sa368; levels 0-1; hgnc C2
- MBL2: symbol sa362; levels 0-1; fixed; hgnc 6902
- CFI: symbol sa385; levels 0-1; fixed; hgnc 2771
- C4d: symbol sa387; levels 0-1; hgnc C4b
- C4d deposition_phenotype: symbol sa388; levels 0-1
- septal capillary necrosis_phenotype: symbol sa389; levels 0-1
- C5b-9 deposition_phenotype: symbol sa390; levels 0-1
- S: symbol sa391; levels 0-1; fixed; UniProt P0DTC2 S; UniProt P59594 S
- ACE2_endothelium, vascular: symbol sa394; levels 0-1; hgnc 13557
- Fibrin monomer: symbol sa395; levels 0-1
- ACE2_blood: symbol sa398; levels 0-1; fixed; hgnc 13557
- angiotensin I-7_simple_molecule: symbol sa400; levels 0-1; CHEBI:55438
- Bradykinin: symbol sa402; levels 0-1; CHEBI:3165
- Bradykinin(1-5): symbol sa407; levels 0-1
- apoptosis_phenotype: symbol sa408; levels 0-1; GO:0006915
- platelet aggregation_phenotype: symbol sa409; levels 0-1; GO:0030168
- CRP: symbol sa410; levels 0-1; hgnc 2367
- VWF: symbol sa411; levels 0-1; hgnc 12726
- SERPINF2: symbol sa412; levels 0-1; fixed; hgnc 9075
- Prorenin: symbol sa415; levels 0-1; fixed; hgnc 9958
- cytokine storm_phenotype: symbol sa416; levels 0-1; fixed
- MASP2 deposition_phenotype: symbol sa417; levels 0-1
- Fibrin polymer: symbol sa424; levels 0-1
- F13a: symbol sa425; levels 0-1; fixed; hgnc F13
- platelet activation_phenotype: symbol sa430; levels 0-1; GO:0030168
- GP6: symbol sa431; levels 0-1; fixed; hgnc HGNC:14388
- thrombus formation_phenotype: symbol sa441; levels 0-1
- MASP2: symbol sa459; levels 0-1; hgnc 6902
- MAS1: symbol sa483; levels 0-1; hgnc 6899
- AGTR1_platelet: symbol sa484; levels 0-1; hgnc 336
- SARS-CoV-2 viral entry_phenotype: symbol sa485; levels 0-1
- aldosterone_simple_molecule_blood: symbol sa503; levels 0-1; CHEBI:27584
- aldosterone_simple_molecule_endothelium, vascular: symbol sa509; levels 0-1; CHEBI:27584
- NR3C2: symbol sa516; levels 0-1; hgnc 7979
- vascular remodeling_phenotype: symbol sa518; levels 0-1; GO:0001974
- AGTR1_blood: symbol sa519; levels 0-1; hgnc 336
- K+_ion: symbol sa521; levels 0-1; CHEBI:29103
- ACTH_simple_molecule: symbol sa527; levels 0-1; fixed; hgnc 9201
- Thrombosis_phenotype_human host: symbol sa529; levels 0-1
- vascular inflammation_phenotype: symbol sa530; levels 0-1
- Hypokalemia_phenotype: symbol sa531; levels 0-1

Logical rules
- KNG1:KLKB1_complex: level 1 if sa167 = 1 and sa169 = 1; otherwise 0
   inputs: KLKB1 (activates), KNG1 (activates)
   PMID 7944388
   KNG1 forms complex with KLKB1. PMID: 7944388
- F5a:F10a_complex: level 1 if sa177 = 1 and sa175 = 1 and sa202 = 0 or sa200 = 1 and csa25 = 0 and sa205 = 0; otherwise 0
   inputs: F10 (activates), F9a (activates), Antithrombin (inhibits), F5 (activates), Thrombin:Thrombomodulin_complex (inhibits), PROC (inhibits)
   PMID 2303476, PMID 11551226, PMID 15853774, PMID 6282863, PMID 6572921, PMID 2322551
   F5a interacts with F10a. PMID:2303476 Factor F9a increases hydrolysis of F10. PMID:11551226 AT-III inhibits thrombin,factors IXa, Xa and XIa. PMID:15853774 Human Factor V was activated by Factor X and Thrombin. PMID: 2322551 Complex formation between thrombin and thrombomodulin inhibits both thrombin-catalyzed fibrin formation and factor V activation.PMID: 6282863 PROC inhibits activation of coagulation factor F5a. PMID:6572921
- F8:F9_complex: level 1 if sa175 = 1 and sa180 = 1; otherwise 0
   inputs: F9a (activates), F8a (activates)
   PMID 22471307
   Heme binds to factor VIII and inhibits its interaction with activated factor IX. PMID:22471307
- PLAT:SERPINE1_complex: level 1 if sa224 = 1 and sa225 = 1 and sa207 = 1; otherwise 0
   inputs: SERPINE1 (activates), PLAT_blood (activates), SARS-CoV-2 infection_phenotype (activates)
   PMID 22449964
   SERPINE1 forms complex with PLAT. PMID:22449964 The level of t-PA/PAI-1 Complex (t-PAIC) was higher in COVID-19 patients were higher than health controls, and also higher in the patients with thrombotic disease than without thrombotic disease in whole blood samples. DOI:10.1101/2020.04.25.20077842
- Fibrinogen_complex: level 1 if sa207 = 1; otherwise 0
   inputs: SARS-CoV-2 infection_phenotype (activates)
   PMID 32172226
   The values of D-dimer, fibrin/fibrinogen degradation products (FDP), and fibrinogen (FIB) in all SARS-CoV-2 cases were substantially higher than those in healthy controls. PMID:2117226
- TAT complex_complex: level 1 if sa202 = 1 and sa181 = 1 and sa207 = 1; otherwise 0
   inputs: Antithrombin (activates), Thrombin_blood_active (activates), SARS-CoV-2 infection_phenotype (activates)
   PMID 8136018
   Antithrombin interacts with thrombin. PMID:8136018 The level of TAT Complex was higher in COVID-19 patients were higher than health controls, and also higher in the patients with thrombotic disease than without thrombotic disease in whole blood samples. DOI:10.1101/2020.04.25.20077842
- Thrombin:Thrombomodulin_complex: level 1 if sa181 = 1 and sa301 = 1; otherwise 0
   inputs: Thrombin_blood_active (activates), Thrombomodulin (activates)
   PMID 6282863, PMID 8388351
   Thrombomodulin binds to thrombin at an anion-binding exosite on the carboxyl-terminal side of the substrate binding cleft. This interaction interferes with the recognition and cleavage of fibrinogen, factor V, and the platelet thrombin receptor. PMID: 8388351 Complex formation between thrombin and thrombomodulin inhibits both thrombin-catalyzed fibrin formation and Factor V activation. PMID: 6282863
- C3b:Bb:C3b_complex: level 1 if sa310 = 1 and csa26 = 1; otherwise 0
   inputs: C3b (activates), C3b:Bb_complex (activates)
   PMID 26521297
   C3-activation by the classical, lectin or alternative C3 convertase results in the formation of the C5 (C3bBbC3b) convertase. PMID: 26521297
- C5b-9_complex_endothelium, vascular (csa32): level 1 if sa207 = 1 or (csa35 = 1 or csa27 = 1) and sa314 = 1; otherwise 0
   inputs: SARS-CoV-2 infection_phenotype (activates), C5 (activates), C2a:C4b_complex (activates), C3b:Bb:C3b_complex (activates)
   PMID 6796960, PMID 284414, PMID 5058233, PMID 5058233, PMID 30083158, PMID 12878586
   Molar ratio estimates indicated that 1 mol of C5b,C9dimer,C6,C7,an dC8 and 3-4mol of C9 monomer were present per M C5b-9 complex. PMID: 6796960 The first step requires cleavage of C5 into the small anaphylatoxin C5a and the large fragment C5b by the C5 convertase. C6 binds the labile C5b intermediate, resulting in a stable C5b6 complex. C7 binds C5b6, anchoring the newly formed C5b7 complex to the membrane surface. C8, a heterotrimeric protein composed of C8α, C8β and C8γ, is incorporated into the assembly precursor forming C5b8 and marking the first membrane penetrating event. Finally, multip
- C2a:C4b_complex: level 1 if sa365 = 1 and sa367 = 1; otherwise 0
   inputs: C4b (activates), C2a (activates)
   PMID 26521297
   The classical pathway is activated by antibodies [one IgM molecule, multiple (preferably 6) IgG molecules] leading to the formation of the classical C3 convertase (C2aC4b) by the activation C2 and C4 by C1s/C1r. PMID: 26521297
- ACE2:Spike_complex: level 1 if sa398 = 1 and sa391 = 1; otherwise 0
   inputs: ACE2_blood (activates), S (activates)
   PMID 32275855
   Recently, ACE2 was reported as an entry receptor for SARS-CoV-2. In this study, the crystal structure of the C-terminal domain of SARS-CoV-2 (SARS-CoV-2-CTD) spike (S) protein in complex with human ACE2 (hACE2) was presented, which reveals a hACE2-binding mode similar overall to that observed for SARS-CoV. PMID:32275855
- SERPINF2:Plasmin_complex: level 1 if sa212 = 1 and sa412 = 1 and sa207 = 1; otherwise 0
   inputs: Plasmin (activates), SERPINF2 (activates), SARS-CoV-2 infection_phenotype (activates)
   PMID 2437112
   Human alpha 2-antiplasmin rapidly forms a stable, equimolar complex with either its target enzyme, plasmin, or with trypsin. PMID: 2437112 The level of SERPINF2-Plasmin Complex (PIC) was higher in COVID-19 patients were higher than health controls, and also higher in the patients with thrombotic disease than without thrombotic disease in whole blood. DOI:10.1101/2020.04.25.20077842
- Fibrinogen:GP6_complex: level 1 if csa17 = 1 and sa431 = 1; otherwise 0
   inputs: Fibrinogen_complex (activates), GP6 (activates)
   PMID 29472360
   Human glycoprotein VI binds to immobilized fibrinogen and show that this contributes to platelet spreading and platelet aggregation under flow. PMID: 29472360
- GP6:alpha2beta1:VWF_complex: level 1 if csa39 = 1 and sa411 = 1; otherwise 0
   inputs: GP6:alpha2:beta1_complex (activates), VWF (activates)
   PMID 25051961
   GPVI and α2β1 to primary hemostasis confirm that collagen binding by VWF, GPVI, and α2β1 have major roles in thrombus formation. PMID: 25051961
- GP6:alpha2:beta1_complex: level 1 if sa431 = 1 and csa41 = 1; otherwise 0
   inputs: GP6 (activates), ITGA2:ITGAB1_complex (activates)
   PMID 25051961
   GPVI and α2β1 to primary hemostasis confirm that collagen binding by VWF, GPVI, and α2β1 have major roles in thrombus formation. PMID: 25051961
- C5b-9_complex_endothelium, vascular (csa43): level 1 if csa32 = 1 and sa391 = 1; otherwise 0
   inputs: C5b-9_complex_endothelium, vascular (csa32) (activates), S (activates)
   PMID 32299776
   There was co-localization of COVID-19 spike glycoproteins with C4d and C5b-9 in the interalveolar septa and the cutaneous microvasculature of 2 cases examined. PMID: 32299776
- F12a: level 1 if sa170 = 1 and sa167 = 1; otherwise 0
   inputs: F12 (activates), KLKB1 (activates)
   PMID 7391081, PMID 864009
   Accelerated cleavage of surface-bound radiolabeled HF (Factor XII) was demonstrated after incubation with HFa (FXIIa) but not HFf, indicating that HFa (FXIIa) is the form of active enzyme responsible for autocleavage. PMID: 7391081 The effective contact activation of Hageman factor in plasma requires prekallikrein and HMWK, and that plasmas deficient in either of these proteins do not develop normal clotting, kinin, and fibrinolytic activities upon exposure to glass. PMID: 864009
- Small peptide: level 1 if sa170 = 1 and sa167 = 1 or sa177 = 1 and sa175 = 1 and sa202 = 0 or sa179 = 1 and sa181 = 1 and sa205 = 0 or sa402 = 1 and sa198 = 1; otherwise 0
   inputs: F12 (activates), KLKB1 (activates), F10 (activates), F9a (activates), Antithrombin (inhibits), F8 (activates), Thrombin_blood_active (activates), PROC (inhibits), Bradykinin (activates), ACE (activates)
   PMID 7391081, PMID 864009, PMID 11551226, PMID 15853774, PMID 15746105, PMID 10969042
   Accelerated cleavage of surface-bound radiolabeled HF (Factor XII) was demonstrated after incubation with HFa (FXIIa) but not HFf, indicating that HFa (FXIIa) is the form of active enzyme responsible for autocleavage. PMID: 7391081 The effective contact activation of Hageman factor in plasma requires prekallikrein and HMWK, and that plasmas deficient in either of these proteins do not develop normal clotting, kinin, and fibrinolytic activities upon exposure to glass. PMID: 864009 Factor F9a increases hydrolysis of F10. PMID:11551226 AT-III inhibits thrombin,factors IXa, Xa and XIa. PMID:158537
- F11: level 1 if sa165 = 1 and sa181 = 1; otherwise 0
   inputs: F12a (activates), Thrombin_blood_active (activates)
   PMID 21304106, PMID 8631976
   Prekallikrein is cleaved by factor XII to form kallikrein, which then cleaves factor XII first to alpha-factor XIIa and then trypsin cleaves it to beta-factor XIIa. Alpha-factor XIIa activates factor XI to factor XIa. PMID:21304106 F2(Thrombin) increases activation of coagulation factor F11. PMID:8631976
- F11a: level 1 if sa165 = 1 and sa181 = 1; otherwise 0
   inputs: F12a (activates), Thrombin_blood_active (activates)
   PMID 21304106, PMID 8631976
   Prekallikrein is cleaved by factor XII to form kallikrein, which then cleaves factor XII first to alpha-factor XIIa and then trypsin cleaves it to beta-factor XIIa. Alpha-factor XIIa activates factor XI to factor XIa. PMID:21304106 F2(Thrombin) increases activation of coagulation factor F11. PMID:8631976
- F9a: level 1 if sa174 = 1 and sa173 = 1; otherwise 0
   inputs: F9 (activates), F11a (activates)
   PMID 9100000
   Factor IX Activation by Factor XIa proceeds without release of a free intermediate. PMID:9100000
- F8: level 1 if sa207 = 1; otherwise 0
   inputs: SARS-CoV-2 infection_phenotype (activates)
   PMID 32367170
   Von Willebrand (vWF) activity, vWF antigen and FVIII were considerably increased in patients with COVID-19. PMID: 32367170
- F8a: level 1 if sa179 = 1 and sa181 = 1 and sa205 = 0; otherwise 0
   inputs: F8 (activates), Thrombin_blood_active (activates), PROC (inhibits)
   PMID 15746105
   Thrombin catalyzes the proteolytic activation of factor VIII, cleaving two sites in the heavy chain and one site in the light chain of the procofactor. PMID:15746105
- Thrombin_blood_active: level 1 if sa203 = 1 and sa355 = 1 and sa202 = 0; otherwise 0
   inputs: Thrombin_blood (activates), Antithrombin (inhibits), Heparin_simple_molecule (activates)
   PMID 579490
   The inhibitory capacity of antithrombin III (AT III) was measured by a quantitative method independent of the velocity of inhibition. When AT III was in excess of thrombin in plasma or in purified system the capacity of inhibitor decreased quantitatively in proportion to the amount of thrombin neutralized. Heparin present in reaction together with thrombin invariably induced a more extensive utilization of inhibitor than thrombin alone. PMID: 579490
- angiotensin II_simple_molecule: level 1 if sa195 = 1 and sa198 = 1 or sa195 = 1 or sa207 = 1; otherwise 0
   inputs: angiotensin I_simple_molecule (activates), ACE (activates), SARS-CoV-2 infection_phenotype (activates)
   PMID 190881, PMID 10969042, PMID 32048163, PMID 32048163
   In a classical view, the renin–angiotensin system (RAS) is considered an endocrine system whose active metabolite, the angiotensin II (Ang II), is produced by enzymatic sequential cleavage from the angiotensinogen substratum of hepatic origin. In the bloodstream, the renin, a highly specifi c protease, converts the circulating angiotensinogen into the decapeptide Ang I, which, in turn is converted to Ang II by the angiotensin-converting enzyme (ACE) action. This enzyme also inactivates bradykinin (BK) and is highly found in the endothelial cells membranes of the pulmonary circulation. PMID:190
- angiotensin I_simple_molecule: level 1 if sa196 = 1 and sa197 = 1; otherwise 0
   inputs: AGT (activates), REN (activates)
   PMID 10585461, PMID 30934934, PMID 6172448
   Renin provides only one known function, to cleave the 10-amino acid precursor peptide angiotensin I (Ang-I),1 from the N terminus of mature angiotensinogen (AGT). PMID:10585461
- REN: level 1 if sa415 = 1 and sa251 = 1; otherwise 0
   inputs: Prorenin (activates), Kallikrein (activates)
   PMID 692685
   Human urinary kallikrein converts inactive to active renin. PMID: 692685
- ACE: level 1 if sa503 = 1; otherwise 0
   inputs: aldosterone_simple_molecule_blood (activates)
   PMID 5932931
   Aldosterone significantly increased steady-state ACE mRNA levels and its enzymatic activities via a JAK2-dependent pathway in rat endothelial cells. PMID:15932931
- Antithrombin: level 1 if sa207 = 0; otherwise 0
   inputs: SARS-CoV-2 infection_phenotype (inhibits)
   PMID 32302438
   Whole blood from 24 patients admitted at the intensive care unit because of Covid-19 was collected and evaluated. Fibrinogen was increased and D-dimer was dramatically increased. C-reactive protein was increased. Factor VIII and von Willebrand factor (n=11) were increased. Antithrombin (n=11) was marginally decreased and protein C (n=11) was increased. The results of this cohort of patients with Covid-19 are not consistent with acute disseminated intravascular coagulation (DIC), rather they support hypercoagulability together with a severe inflammatory state. PMID: 32302438
- Thrombin_blood: level 1 if sa182 = 1 and csa13 = 1; otherwise 0
   inputs: Prothrombin (activates), F5a:F10a_complex (activates)
   PMID 4430674, PMID 3818642
   Conversion of prothrombin to thrombin catalyzes by F5a-F10a complex. PMID:4430674,PMID:3818642
- PROC: level 1 if sa207 = 1; otherwise 0
   inputs: SARS-CoV-2 infection_phenotype (activates)
   PMID 32302438
   Fibrinogen was increased and D-dimer was dramatically increased. C-reactive protein was increased in covid-19 patients. Factor VIII and von Willebrand factor (n=11) were increased. Antithrombin (n=11) was marginally decreased and protein C (n=11) was increased. PMID: 32302438
- D-dimer: level 1 if (sa212 = 1 or sa227 = 1 or sa207 = 1) and sa424 = 1; otherwise 0
   inputs: Fibrin polymer (activates), Plasmin (activates), TAFI (activates), SARS-CoV-2 infection_phenotype (activates)
   PMID 29096812, PMID 10574983, PMID 32172226
   D-dimer is generated when the cross-linked fibrinnet work undergoes plasmin-mediated degradation. PMID: 29096812 CBP2 peptidase removes C-terminal lysine residues from fibrin that has already been partially degraded by plasmin. PMID:10574983 The values of D-dimer, fibrin/fibrinogen degradation products (FDP), and fibrinogen (FIB) in all SARS-CoV-2 cases were substantially higher than those in healthy controls. PMID:32172226
- Plasminogen: level 1 if csa32 = 1; otherwise 0
   inputs: C5b-9_complex_endothelium, vascular (csa32) (activates)
   PMID 9012652
   Complement C5b-9 increases plasminogen binding and activation on human endothelial cells. PMID: 9012652
- Plasmin: level 1 if (sa213 = 1 or sa236 = 1 or sa173 = 1 or sa167 = 1) and sa211 = 1; otherwise 0
   inputs: Plasminogen (activates), PLAT_blood_active (activates), PLAU (activates), F11a (activates), KLKB1 (activates)
   PMID 89876, PMID 3850647, PMID 2966802, PMID 6539333
   XIa can directly activate PG to PL. PMID:89876 Kallikrein activates PG to PL. PMID:3850647 tPA (PLAT) catalysis plasmin formation from plasminogen. PMID:2966802 Urokinase-type plasminogen activater catalyses plasmin formation from plasminogen. PMID:6539333
- PLAT_blood_active: level 1 if (sa402 = 1 or sa194 = 1) and sa225 = 1 and sa224 = 0 and sa400 = 0 and sa205 = 0 or sa402 = 1; otherwise 0
   inputs: PLAT_blood (activates), SERPINE1 (inhibits), Bradykinin (activates), angiotensin II_simple_molecule (activates), angiotensin I-7_simple_molecule (inhibits), PROC (inhibits)
   PMID 10373228, PMID 3124286, PMID 12091055, PMID 3096399, PMID 9066005
   Bradykinin stimulates tissue plasminogen activator release in human vasculature. PMID:10373228 Plasminogen activator inhibitor-1 is the Primary inhibitor of tissue-type plasminogen activator in pregnancy plasma. PMID:3124286 Ang II increased PAI-1 and tissue plasminogen activator (t-PA) release, while its metabolite angiotensin-(1-7) (Ang-(1-7)) amino acid fragment decreased them. PMID:12091055 Bovine-activated protein C also decreased PAI activity of whole blood and of serum. In contrast to the bovine molecule, human-activated protein C was much less profibrinolytic in these clot lysis assay